Pathway figure: Microbiology and Biochemistry of Pesticides Biodegradation
Paper: Microbiology and Biochemistry of Pesticides Biodegradation. José Roberto Guerrero Ramírez, et al. Int J Mol Sci. 2023 Nov;24(21). PMC10649977, F5

Caption: Cyfluthrin biodegradation: metabolic pathway—adapted and re-drawn from [88]
